L-tryptophan degradation VI (via tryptamine)

Organisms with evidence: Arabidopsis thaliana col, Azospirillum brasilense, Bacillus cereus, Bacillus sp. No. 230, Brachybacterium conglomeratum, Catharanthus roseus, Enterococcus faecalis, Micrococcus percitreus, Rhizobium phaseoli
Source: MetaCyc

Identifier: PWY-3181
Pathway class: Alkaloid Biosynthesis; Nitrogen-Containing Secondary Compound Biosynthesis; L-tryptophan Degradation
Linked pathways: tryptamine -> tryptamine + secologanin => 3-α(S)-strictosidine + H2O
Expected taxonomic range: Bacteria; Viridiplantae
References: PMID 4036551, 11129057, 14423022, 8098507, 4441405, 8868227, 4960870, 12228625, 9490777

Summary:
Tryptamine is an important molecule in eukaryotes. In mammals, tryptamine is an endogenous neuroactive metabolite of tryptophan, with behavioral, physiological and pharmacological effects [PMID 8098507]. In plants, tryptamine is a merging point of primary and secondary metabolism. Tryptamine, which is derived from tryptophan by the action of tryptophan decarboxylase, provides the indole unit of monoterpenoid-indole and derived alkaloids, many of which are psychoactive [PMID 8868227, 9490777]. Tryptophan decarboxylase has been cloned from Catharanthus roseus, and overexpressed in Nicotiana tabacum; it resulted in high tryptamine levels, and resistance to whitefly [PMID 12228625].

The pathway is widely spread in plants and fungi [PMID 8868227], but little information is available about tryptamine in bacterial metabolism.

Mitoma and Udenfriend [PMID 14423022] have demonstrated that strains of Enterococcus faecalis possess tryptophan decarboxylase activity, transforming tryptophan to tryptamine. However, since their enzyme preparation also had tyrosine and phenylalanine decarboxylase activity, and taking into account the very high Km that enzyme had for tryptophan (13 mM), they were not sure whether tryptophan decarboxylation in that organism was a result of a distinct enzyme or an activity of aromatic L-amino acid decarboxylase (EC 4.1.1.28).

Perley and Stowe [PMID 4960870] demonstrated production of tryptamine from tryptophan by Bacillus cereus strain KVT. The enzyme required pyridoxal phosphate as a cofactor, and had an optimum pH of 8.0. Buki et al [PMID 4036551] isolated and partially purified a tryptophan decarboxylase from another Bacillus strain.

Nakazawa et al detected an aromatic L-amino acid decarboxylase in several bacterial species, which was highly active against tryptophan, forming tryptamine [PMID 4441405]. The highest activity was detected in several Micrococcus species. The carboxylase was produced constitutively, but was repressed by high concentrations of tryptamine.

It has been suggested that the soil bacterium Azospirillum brasilense, which lives in association with the roots of grasses and cereals, possesses a pathway for the production of IAA from tryptophan via tryptamine [PMID 11129057]. The organism was able to convert tryptamine, which was added to the growth medium, to IAA, but no enzyme has been identified.

Reactions in order:
1. L-tryptophan + H+ => tryptamine + CO2 (EC 4.1.1.28, 4.1.1.105; AROMATIC-L-AMINO-ACID-DECARBOXYLASE-RXN)
   enzyme: tryptophan decarboxylase, gene not recorded; cofactors: pyridoxal 5'-phosphate; inhibited by iodoacetate, borohydride, phenylhydrazine, Hg2+, hydrogen cyanide
   enzyme: L-tryptophan decarboxylase [Sus scrofa], encoded by DDC (P80041); cofactors: pyridoxal 5'-phosphate; inhibited by carbidopa
   enzyme: tryptophan decarboxylase [Camptotheca acuminata], encoded by tdc1 (P93082), tdc2 (P93083)
   enzyme: L-tryptophan decarboxylase, gene not recorded; cofactors: pyridoxal 5'-phosphate; inhibited by tryptamine
   enzyme: L-tryptophan decarboxylase [Homo sapiens], encoded by DDC (P20711); cofactors: pyridoxal 5'-phosphate
   enzyme: L-tryptophan decarboxylase, gene not recorded
   enzyme: tryptophan decarboxylase [Ophiorrhiza pumila], encoded by tdc (Q8H0D7)
   enzyme: tryptophan decarboxylase [Catharanthus roseus], encoded by TDC (P17770); cofactors: pyridoxal 5'-phosphate; inhibited by tryptamine (competitive), D-tryptophan (noncompetitive), p-chloromercuribenzoate
   enzyme: tryptophan decarboxylase [Psilocybe cubensis], encoded by psiD
2. tryptamine + H2O + oxygen => ammonium + (indol-3-yl)acetaldehyde + hydrogen peroxide (EC 1.4.3.4; RXN-1401)
   enzyme: tryptamine oxidase [Rattus norvegicus], encoded by Maoa (P21396); cofactors: FAD; inhibited by clorgyline (irreversible)
3. (indol-3-yl)acetaldehyde + oxygen + H2O => H+ + (indol-3-yl)acetate + hydrogen peroxide (EC 1.2.3.7; INDOLE-3-ACETALDEHYDE-OXIDASE-RXN)
   enzyme: (indol-3-yl)acetaldehyde:oxygen oxidoreductase [Arabidopsis thaliana], encoded by AAO3 (At2g27150)
   enzyme: indole-3-acetaldehyde oxidase, gene not recorded (protein indolepyruvate decarboxylase subunit a + indolepyruvate decarboxylase subunit b + indolepyruvate decarboxylase subunit c); cofactors: biotin, FMN, Mo2+
   enzyme: (indol-3-yl)acetaldehyde:oxygen oxidoreductase [Arabidopsis thaliana], encoded by AAO1 (At5g20960); inhibited by potassium cyanide, iodoacetate

Genes (9): DDC, tdc1, tdc, TDC, tdc2, psiD, Maoa, AAO3, AAO1
